AT5G59700
Organism: Arabidopsis thaliana

Ligands in cell-cell communication lists:
PAP3 (Purple acid phosphatase 3): listed by PlantPhoneDB; from IntAct